Organism: Mus musculus
Source: PhosphoSitePlus regulatory sites

Modified sites with a known effect (1):
- S108 phosphorylation: SKLPLTRsQNNFVAI | domain AMPK1_CBM | function: phosphorylation; enzymatic activity, induced | process: autophagy, induced; signaling pathway regulation | note: induces ACC phosphorylation; induces AMPK pathway, reduces lipid deposition | PMID 33658485; 36409897

Protein: Prkab1 (protein kinase, AMP-activated, beta 1 non-catalytic subunit)
Protein type: Autophagy; KINASE; Protein kinase, regulatory subunit
UniProt: Q9R078
